Koduru2022 - Lactobacillus plantarum ATCC8014 (BioModels MODEL2210190006): Valine, leucine and isoleucine degradation
Organism: Lactiplantibacillus plantarum
11 reactions and 8 genes.

1. 3-methyl-2-oxobutanoate decarboxylase, EC 4.1.1.72
   3-Methyl-2-oxobutanoate + H+ -> 2-methylpropanal + CO2  (cytoplasm)
   Genes: COBRAProtein12

2. 3-methyl-2-oxopentanoate decarboxylase, EC 4.1.1.72
   (S)-3-Methyl-2-oxopentanoate + H+ -> 2-Methylbutanal + CO2  (cytoplasm)
   Genes: COBRAProtein12

3. 4-methyl-2-oxopentanoate decarboxylase, EC 4.1.1.72
   4-Methyl-2-oxopentanoate + H+ -> 3-methylbutanal + CO2  (cytoplasm)
   Genes: COBRAProtein12

4. alcohol dehydrogenase (Isobutanol), EC 1.1.1.1
   Isobutyric acid + NAD+ <-> H+ + Isobutyraldehyde + NADH  (cytoplasm)
   Genes: COBRAProtein11 or COBRAProtein22

5. 3-hydroxyisobutyrate dehydrogenase, EC 1.1.1.31
   3-Hydroxy-2-methylpropanoate + NAD+ -> 2-Methyl-3-oxopropanoate + H+ + NADH  (cytoplasm)
   Genes: COBRAProtein377

6. 2 oxoisovalerate dehydrogenase acylating 4 methyl 2 oxopentaoate, EC 1.2.1.25
   4-Methyl-2-oxopentanoate + CoA + NAD+ -> CO2 + Isovaleryl_CoA + NADH  (cytoplasm)
   Genes: COBRAProtein43 and COBRAProtein42 and COBRAProtein41 Closed in the default model.

7. 2 oxoisovalerate dehydrogenase acylating 3 methyl 2 oxobutanoate, EC 1.2.1.25
   3-Methyl-2-oxobutanoate + CoA + NAD+ -> CO2 + Isobutyryl_CoA + NADH  (cytoplasm)
   Genes: COBRAProtein43 and COBRAProtein42 and COBRAProtein41 Closed in the default model.

8. 2 oxoisovalerate dehydrogenase acylating 3 methyl 2 oxopentanoate, EC 1.2.1.25
   (S)-3-Methyl-2-oxopentanoate + CoA + NAD+ -> 2 Methylbutanoyl CoA + CO2 + NADH  (cytoplasm)
   Genes: COBRAProtein43 and COBRAProtein42 and COBRAProtein41 Closed in the default model.

9. 3-hydroxyisobutyrate dehydrogenase, EC 1.1.1.31
   3-Hydroxyisobutyrate + NAD+ -> H+ + (S)-Methylmalonate semialdehyde + NADH  (cytoplasm)
   Genes: COBRAProtein377

10. beta-aminobutyric transaminase, EC 2.6.1.22
   L-Glutamate + (S)-Methylmalonate semialdehyde <-> L-3-Amino-isobutanoate + 2-Oxoglutarate  (cytoplasm)
   Genes: COBRAProtein19

11. 4-aminobutyrate transaminase, EC 2.6.1.19
   4-Aminobutanoate + 2-Oxoglutarate -> L-Glutamate + Succinic semialdehyde  (cytoplasm)
   Genes: COBRAProtein19

Genes: COBRAProtein12, COBRAProtein19, COBRAProtein11, COBRAProtein22, COBRAProtein377, COBRAProtein43, COBRAProtein42, COBRAProtein41